MNXR207239: reaction in the MetaNetX namespace

Reaction: hydrogencarbonate (MNXM1094693) [side 1] + S-Glutathionyl-Ethacrynic-Acid (MNXM1372797) [side 1] + taurolithocholate (MNXM731413) [side 2] = hydrogencarbonate (MNXM1094693) [side 2] + S-Glutathionyl-Ethacrynic-Acid (MNXM1372797) [side 2] + taurolithocholate (MNXM731413) [side 1]
Mass and charge balanced. Transport between compartments.
Compounds:
- hydrogencarbonate (MNXM1094693; chebi:17544), CHO3, charge -1, SMILES [H]OC(=O)[O-]
- S-Glutathionyl-Ethacrynic-Acid (MNXM1372797; vmhM:HC02201), C23H25Cl2N3O9S, charge -1, SMILES C=C(CC)C(=O)C1=C(Cl)C(Cl)=C(OCC(=O)SC[C@H](N=C([O-])CCC(N)C([O])=O)C(O)=NCC(=O)O)C=C1
- taurolithocholate (MNXM731413; chebi:17179), C26H44NO5S, charge -1, SMILES C[C@H](CCC(=O)NCCS(=O)(=O)[O-])[C@H]1CC[C@H]2[C@@H]3CC[C@@H]4C[C@H](O)CC[C@]4(C)[C@H]3CC[C@]12C

The same reaction in each source database:
- VMH r2171: Bicarbonate [cytosol] + taurolithocholate [extracellular] + S-Glutathionyl-Ethacrynic-Acid [cytosol] => Bicarbonate [extracellular] + taurolithocholate [cytosol] + S-Glutathionyl-Ethacrynic-Acid [extracellular]
